Organism: Mus musculus

Receptors in cell-cell communication lists:
1. Cftr (Cystic fibrosis transmembrane conductance regulator): listed by ConnectomeDB2025, LIANA mouse consensus; inferred from the human pair; PMID 19847291
2. Htr1b (5-hydroxytryptamine receptor 1B): listed by ConnectomeDB2025, LIANA mouse consensus; PMID 19211900
3. Trpv6 (Transient receptor potential cation channel subfamily V member 6): listed by CellTalkDB, LIANA mouse consensus; PMID 12660155
4. Htr1d (5-hydroxytryptamine receptor 1D): listed by ConnectomeDB2025; PMID 19211900
5. Htr4 (5-hydroxytryptamine receptor 4): listed by ConnectomeDB2025; PMID 19211900
6. Trpv5 (Transient receptor potential cation channel subfamily V member 5): listed by CellTalkDB; PMID 12660155, 20093725

Ligand: S100a10
Protein name: Protein S100-A10